Urea degradation in Staphylococcus aureus (strain MRSA252)

Class: Nitrogen metabolism

Sub-pathway: CO(2) and NH(3) from urea (urease route)
Step 1 of 1: Urease subunit gamma, gene ureA (SAR2372), UniProt Q6GEE6, EC 3.5.1.5
  urea + 2 H2O + H(+) = hydrogencarbonate + 2 NH4(+) [RHEA:20557]
  Location: Cytoplasm
  Evidence for the pathway: by sequence model
Step 1 of 1: Urease subunit beta, gene ureB (SAR2373), UniProt Q6GEE5, EC 3.5.1.5
  urea + 2 H2O + H(+) = hydrogencarbonate + 2 NH4(+) [RHEA:20557]
  Location: Cytoplasm
  Evidence for the pathway: by sequence model
Step 1 of 1: Urease subunit alpha, gene ureC (SAR2374), UniProt Q6GEE4, EC 3.5.1.5
  urea + 2 H2O + H(+) = hydrogencarbonate + 2 NH4(+) [RHEA:20557]
  Cofactors: Ni cation
  Location: Cytoplasm
  Evidence for the pathway: by sequence model
